# ArgR regulon

Organism: Bacteroides stercoris ATCC 43183
Source: RegPrecise 3
Regulator type: Transcription factor
Regulation mode: repressor
Size: 6 genes in 1 operons
Method: comparative genomics reconstruction; positions are relative to the first gene's start codon

Regulated operons:
Operon argR-argA2-argG-BACSTE_00376-argC-argD
  Site: TAAGAATAATTATACAGA at -21 (score 5.9)
  argR (BACSTE_00373): Arginine regulatory protein ArgR
  argA2 (BACSTE_00374): Predicted N-succinyl-L-glutamate synthase (EC 2.3.1.-)
  argG (BACSTE_00375): Argininosuccinate synthase (EC 6.3.4.5)
  BACSTE_00376: hypothetical protein
  argC (BACSTE_00377): N-acetyl-gamma-glutamyl-phosphate reductase (EC 1.2.1.38)
  argD (BACSTE_00378): Acetylornithine aminotransferase (EC 2.6.1.11)

Biological process: Arginine biosynthesis
Effector: Arginine
Regulator family: ArgR
Regulator locus tag: BACSTE_00373
Regulog: ArgR - Bacteroidaceae
